Organism: Equus caballus (Horse)

Member: Steroid 17-alpha-hydroxylase/17,20 lyase, gene CYP17A1, UniProt Q95328, EC 1.14.14.19, 1.14.14.32
  a C21-steroid + reduced [NADPH--hemoprotein reductase] + O2 => a 17alpha-hydroxy-C21-steroid + oxidized [NADPH--hemoprotein reductase] + H2O + H(+) [RHEA:65760]
  progesterone + reduced [NADPH--hemoprotein reductase] + O2 => 17alpha-hydroxyprogesterone + oxidized [NADPH--hemoprotein reductase] + H2O + H(+) [RHEA:46308]
  pregnenolone + reduced [NADPH--hemoprotein reductase] + O2 => 17alpha-hydroxypregnenolone + oxidized [NADPH--hemoprotein reductase] + H2O + H(+) [RHEA:50236]
  17alpha-hydroxyprogesterone + reduced [NADPH--hemoprotein reductase] + O2 => androst-4-ene-3,17-dione + acetate + oxidized [NADPH--hemoprotein reductase] + H2O + 2 H(+) [RHEA:14753]
  17alpha-hydroxyprogesterone + reduced [NADPH--hemoprotein reductase] + O2 => 16alpha,17alpha-dihydroxyprogesterone + oxidized [NADPH--hemoprotein reductase] + H2O + H(+) [RHEA:53216]
  16alpha,17alpha-dihydroxyprogesterone + reduced [NADPH--hemoprotein reductase] + O2 => 6beta,16alpha,17alpha-trihydroxyprogesterone + oxidized [NADPH--hemoprotein reductase] + H2O + H(+) [RHEA:53220]
  17alpha-hydroxypregnenolone + reduced [NADPH--hemoprotein reductase] + O2 => 3beta-hydroxyandrost-5-en-17-one + acetate + oxidized [NADPH--hemoprotein reductase] + H2O + 2 H(+) [RHEA:50244]
  16alpha,17alpha-dihydroxypregnenolone + reduced [NADPH--hemoprotein reductase] + O2 => 3beta,16alpha-dihydroxy-androst-5-en-17-one + acetate + oxidized [NADPH--hemoprotein reductase] + H2O + 2 H(+) [RHEA:53224]
  3beta-hydroxyandrost-5-en-17-one + reduced [NADPH--hemoprotein reductase] + O2 => 3beta,16alpha-dihydroxy-androst-5-en-17-one + oxidized [NADPH--hemoprotein reductase] + H2O + H(+) [RHEA:47220]
  androst-4-ene-3,17-dione + reduced [NADPH--hemoprotein reductase] + O2 => 16alpha-hydroxyandrost-4-ene-3,17-dione + oxidized [NADPH--hemoprotein reductase] + H2O + H(+) [RHEA:53228]
  Cofactors: heme
  Regulation: Regulated predominantly by intracellular cAMP levels. The 17,20-lyase activity is stimulated by cytochrome b5, which acts as an allosteric effector increasing the Vmax of the lyase activity.
  Location: Endoplasmic reticulum membrane. Microsome membrane
  Evidence for the pathway: by similarity
Member: Aromatase, gene CYP19A1, UniProt O46512, EC 1.14.14.14
  testosterone + 3 reduced [NADPH--hemoprotein reductase] + 3 O2 => 17beta-estradiol + formate + 3 oxidized [NADPH--hemoprotein reductase] + 4 H2O + 4 H(+) [RHEA:38191]
  androst-4-ene-3,17-dione + 3 reduced [NADPH--hemoprotein reductase] + 3 O2 => estrone + formate + 3 oxidized [NADPH--hemoprotein reductase] + 4 H2O + 4 H(+) [RHEA:38195]
  androst-4-ene-3,17-dione + reduced [NADPH--hemoprotein reductase] + O2 => 19-hydroxyandrost-4-ene-3,17-dione + oxidized [NADPH--hemoprotein reductase] + H2O + H(+) [RHEA:38199]
  19-hydroxyandrost-4-ene-3,17-dione + reduced [NADPH--hemoprotein reductase] + O2 => 19-oxo-androst-4-ene-3,17-dione + oxidized [NADPH--hemoprotein reductase] + 2 H2O + H(+) [RHEA:38203]
  19-oxo-androst-4-ene-3,17-dione + reduced [NADPH--hemoprotein reductase] + O2 => estrone + formate + oxidized [NADPH--hemoprotein reductase] + H2O + 2 H(+) [RHEA:38207]
  estrone + reduced [NADPH--hemoprotein reductase] + O2 => 2-hydroxyestrone + oxidized [NADPH--hemoprotein reductase] + H2O + H(+) [RHEA:47208]
  17beta-hydroxy-5alpha-androstan-3-one + reduced [NADPH--hemoprotein reductase] + O2 => 17beta,19-dihydroxy-3-oxo-5alpha-androstanone + oxidized [NADPH--hemoprotein reductase] + H2O + H(+) [RHEA:53200]
  17beta,19-dihydroxy-3-oxo-5alpha-androstanone + reduced [NADPH--hemoprotein reductase] + O2 => 17beta-hydroxy-3,19-dioxo-5alpha-androstanone + oxidized [NADPH--hemoprotein reductase] + 2 H2O + H(+) [RHEA:53204]
  17beta-hydroxy-3,19-dioxo-5alpha-androstanone + reduced [NADPH--hemoprotein reductase] + O2 => 17beta-hydroxy-3-oxo-19-nor-5alpha-androst-1-ene + formate + oxidized [NADPH--hemoprotein reductase] + H2O + 2 H(+) [RHEA:53276]
  Cofactors: heme
  Location: Endoplasmic reticulum membrane; Multi-pass membrane protein. Microsome membrane; Multi-pass membrane protein
  Function: A cytochrome P450 monooxygenase that catalyzes the conversion of C19 androgens, androst-4-ene-3,17-dione (androstenedione) and testosterone to the C18 estrogens, estrone and estradiol, respectively. Catalyzes three successive oxidations of C19 androgens: two conventional oxidations at C19 yielding 19-hydroxy and 19-oxo/19-aldehyde derivatives, followed by a third oxidative aromatization step that involves C1-beta hydrogen abstraction combined with cleavage of the C10-C19 bond to yield a phenolic A ring and formic acid. Alternatively, the third oxidative reaction yields a 19-norsteroid and formic acid. Converts dihydrotestosterone to delta1,10-dehydro 19-nordihydrotestosterone and may play a role in homeostasis of this potent androgen. Also displays 2-hydroxylase activity toward estrone. Mechanistically, uses molecular oxygen inserting one oxygen atom into a substrate, and reducing the second into a water molecule, with two electrons provided by NADPH via cytochrome P450 reductase (CPR; NADPH-ferrihemoprotein reductase).
  Evidence for the pathway: by similarity

Pathway: Steroid hormone biosynthesis in Equus caballus (Horse).
